Ortholog: small nucleolar RNA SNORD111
KEGG ortholog K27130
Symbol: SNORD111

Genes in model organisms
- Homo sapiens (human): SNORD111B, SNORD111
- Mus musculus (house mouse): Snord111, Gm22193
- Rattus norvegicus (rat): Snord111, Snord111b
